One subsystem of Salb-GEM, a genome-scale metabolic model of Streptomyces albus J1074: 4 reactions and 3 genes.
The model file names no subsystems; reactions are grouped by the subsystem or pathway that their identifiers have in BiGG, VMH, KEGG or MetaCyc, so a group may be only a fragment of its pathway.

reaction | equation | compartment | EC | gene rule | PMID
formate dehydrogenase | Formate + NAD+ ⇌ CO2 + NADH | cytoplasm | 1.17.1.9 | XNR_0120 | -
GTP:2-phospho-L-lactate guanylyltransferase | GTP + (2S)-2-Phospholactate ⇌ (2S)-Lactyl-2-diphospho-5'-guanosine + Diphosphate | cytoplasm | 2.7.7.68 | XNR_1250 | -
S-(hydroxymethyl)glutathione formaldehyde-lyase (glutathione-forming); | Formaldehyde + Reduced glutathione ⇌ S-(hydroxymethyl)glutathione | cytoplasm | 4.4.1.22 | - | -
L-Serine:glyoxylate aminotransferase | Glyoxylate + L-Serine ⇌ Glycine + Hydroxypyruvate | cytoplasm | 2.6.1.45 | XNR_4963 | -

Subsystem: Methane metabolism